Curated chemical-gene interactions, Comparative Toxicogenomics Database
Organism: Homo sapiens

Interactions in context:
- CYP1A1 gene polymorphism affects the abundance of the compound (PMID 23528250)

Compound: dibenzo(1,4)dioxin (MeSH C020887)
